CRP regulon
Synechocystis sp. PCC 6803, CollecTF

Regulator gene: P74171

Activated targets (3):
- slr1351: site GGTGATCTAGATCACA at NC_000911.1:1749045-1749060, EMSA, GFP Promoter Fusion, Multiple sequence alignment (MSA), qRT-PCR [RNA], PMID 19542007
Operon sll1874 to sll1874
  - sll1874: site TGTGAGAATAATCACA at NC_000911.1:1806684-1806699, EMSA, qRT-PCR [RNA], PMID 19542007
- slr0442: site TGTGATCCAGATCACA at NC_000911.1:2080682-2080697, EMSA, GFP Promoter Fusion, qRT-PCR [RNA], PMID 19542007
